Ranibizumab (USAN/INN)
KEGG drug D05697
Also called: Ranibizumab (genetical recombination) (JAN); Ranibizumab (genetical recombination) [Ranibizumab biosimilar 1] (JAN); Ranibizumab-nuna; Ranibizumab-eqrn; Ranibizumab-leyk; Byooviz (TN); Cimerli (TN); Lucentis (TN); Susvimo (TN); Ximluci (TN)

## Properties
  Formula: C2158H3282N562O681S12
  Exact mass: 48349.6111
  Mol weight: 48379.30
  Type: Monoclonal antibody

## Efficacy
  Angiogenesis inhibitor, Anti-VEGF antibody

## Diseases
  Age-related macular degeneration
  Macular edema following retinal vein occlusion
  Diabetic macular edema
  Diabetic retinopathy

## Targets
  VEGFA

## Pathways of the targets
  VEGF signaling pathway (hsa04370)

## Classification
  Anatomical Therapeutic Chemical (ATC) classification > S SENSORY ORGANS > S01 OPHTHALMOLOGICALS > S01L OCULAR VASCULAR DISORDER AGENTS > S01LA Antineovascularisation agents > S01LA04 Ranibizumab
  USP drug classification > Ophthalmic Agents > Ophthalmic Agents, Other > Ranibizumab
  Therapeutic category of drugs in Japan > 1  Agents affecting nervous system and sensory organs > 13  Agents affecting sensory organs > 131  Ophthalmic agents > 1319  Others
  Target-based classification of drugs > Signaling molecules and receptors > Cytokines > Growth factors (RTK-binding) > VEGFA
  New drug approvals in the USA [br08319.html] > New molecular entities and new therapeutic biological products
  New drug approvals in Europe [br08329.html] > European public assessment reports (EPAR) authorised medicine
  New drug approvals in Japan [br08318.html] > Drugs with new active ingredients
  New drug approvals in the USA, Europe and Japan [br08328.html] > Approval dates by FDA, EMA and PMDA

## Comment
  Therapeutic category: 1319
  ATC code: S01LA04
  Product: D05697<JP/US>

## Cross-references
  CAS: 347396-82-1
  PubChem: 47207358
  J-GLOBAL: J2.229.654J
